Organism: Synechococcus sp. (strain JA-2-3B'a(2-13)) (Cyanobacteria bacterium Yellowstone B-Prime)

Sub-pathway: acetyl-CoA from acetate
Step 1 of 2: Acetate kinase, gene ackA (CYB_1384), UniProt Q2JLQ2, EC 2.7.2.1
  acetate + ATP = acetyl phosphate + ADP [RHEA:11352]
  Cofactors: Mg(2+), Mn(2+)
  Location: Cytoplasm
  Evidence for the pathway: by sequence model

Pathway: acetyl-CoA biosynthesis (metabolic intermediate biosynthesis) in Synechococcus sp. (strain JA-2-3B'a(2-13)) (Cyanobacteria bacterium Yellowstone B-Prime).
